OptFlux repository model AraGEM: Terpenoid biosynthesis
Organism: Arabidopsis thaliana
9 reactions and 17 genes.

1. isopentenyl-diphosphate delta-isomerase II / isopentenyl diphosphate:dimethylallyl diphosphate isomerase II (IPP2), EC 5.3.3.2
   Isopentenyl diphosphate <-> Dimethylallyl diphosphate  (cytosol)
   Genes: IPP2 or IPP1

2. geranylgeranyl pyrophosphate synthase, putative / GGPP synthetase, putative / farnesyltranstransferase, putative, EC 2.5.1.29
   Dimethylallyl diphosphate + Isopentenyl diphosphate -> Pyrophosphate_c + Geranyl diphosphate  (cytosol)
   Genes: GGPS2 or GGPS1

3. geranylgeranyl pyrophosphate synthase, putative / GGPP synthetase, putative / farnesyltranstransferase, putative, EC 2.5.1.29
   Geranyl diphosphate + Isopentenyl diphosphate -> Pyrophosphate_c + trans,trans-Farnesyl diphosphate  (cytosol)
   Genes: GGPS2 or GGPS1

4. dehydrodolichyl diphosphate synthase / DEDOL-PP synthase (DPS), EC 2.5.1.-, 2.5.1.31
   trans,trans-Farnesyl diphosphate + Isopentenyl diphosphate <-> trans,trans,cis-Geranylgeranyl diphosphate + Pyrophosphate_c  (cytosol)
   Genes: SPS2 or ABC4 or SPS1 or CPT or COS1 or COX10 or cPT4

5. dehydrodolichyl diphosphate synthase / DEDOL-PP synthase (DPS), EC 2.5.1.31
   trans,trans,cis-Geranylgeranyl diphosphate + 7 Isopentenyl diphosphate -> di-trans,poly-cis-Undecaprenyl diphosphate + 7 Pyrophosphate_c  (cytosol)
   Genes: CPT or cPT4

6. geranylgeranyl pyrophosphate synthase, putative / GGPP synthetase, putative / farnesyltranstransferase, putative, EC 2.5.1.29
   trans,trans-Farnesyl diphosphate + Isopentenyl diphosphate -> Pyrophosphate_c + Geranylgeranyl diphosphate  (cytosol)
   Genes: GGPS2 or GGPS1

7. farnesyl-diphosphate farnesyltransferase 1 / squalene synthase 1 (SQS1), EC 2.5.1.21
   2 trans,trans-Farnesyl diphosphate + NADPH + H+_c -> Squalene + 2 Pyrophosphate_c + NADP+  (cytosol)
   Genes: SQS1 or SQS2

8. squalene monooxygenase, putative / squalene epoxidase, putative, EC 1.14.99.7
   Squalene + Reduced acceptor + Oxygen_c -> (S)-2,3-Epoxysqualene + Acceptor + H2O_c  (cytosol)
   Genes: XF1 or SQE3

9. strictosidine synthase family protein, EC 4.3.3.2
   Tryptamine + Secologanin -> 3-alpha(S)-Strictosidine + H2O_c  (cytosol)
   Genes: AT1G74010 or SS2